aerobactin biosynthesis

Organisms with evidence: Escherichia coli K-12
Source: MetaCyc

Reaction steps:
1. L-lysine + oxygen + NADPH => N6-hydroxy-L-lysine + NADP+ + H2O (EC 1.14.13.59; 1.14.13.59-RXN)
   enzyme: L-lysine 6-monooxygenase [Escherichia coli], encoded by iucD (P11295); cofactors: FAD
2. N6-hydroxy-L-lysine + acetyl-CoA => N6-acetyl-N6-hydroxy-L-lysine + coenzyme A (EC 2.3.1.102; N6-HYDROXYLYSINE-O-ACETYLTRANSFERASE-RXN)
   enzyme: N6-hydroxylysine N-acetyltransferase [Escherichia coli], encoded by iucB (Q47317)
3. N6-acetyl-N6-hydroxy-L-lysine + citrate + ATP => N1-citryl-N6-acetyl-N6-hydroxy-L-lysine + AMP + diphosphate + H+ (EC 6.3.2.38; RXN-13054)
   enzyme: citrate:N6-acetyl-N6-hydroxy-L-lysine ligase [Escherichia coli], encoded by iucA (Q47316)
4. N6-acetyl-N6-hydroxy-L-lysine + N1-citryl-N6-acetyl-N6-hydroxy-L-lysine + ATP => aerobactin + AMP + diphosphate + H+ (EC 6.3.2.39; RXN-13056)
   enzyme: aerobactin synthase [Escherichia coli], encoded by iucC (Q47318)

Genes (4): iucD, iucB, iucA, iucC

Identifier: AEROBACTINSYN-PWY
Pathway class: Siderophore and Metallophore Biosynthesis
Expected taxonomic range: Pseudomonadota
